alpha-pinene (part 18 of 25)
Homo sapiens, Comparative Toxicogenomics Database, MeSH C005451

- [Acrolein co-treated with methacrylaldehyde co-treated with alpha-pinene co-treated with Ozone] results in increased expression of and results in increased oxidation of RDX mRNA (PMID 32699268)
- [Air Pollutants results in increased abundance of [Acrolein co-treated with methacrylaldehyde co-treated with alpha-pinene co-treated with Ozone]] which results in increased expression of and results in increased oxidation of RDX mRNA (PMID 32699268)
- [Acrolein co-treated with methacrylaldehyde co-treated with alpha-pinene co-treated with Ozone] results in increased oxidation of REEP2 mRNA (PMID 32699268)
- [Air Pollutants results in increased abundance of [Acrolein co-treated with methacrylaldehyde co-treated with alpha-pinene co-treated with Ozone]] which results in increased oxidation of REEP2 mRNA (PMID 32699268)
- [Acrolein co-treated with methacrylaldehyde co-treated with alpha-pinene co-treated with Ozone] results in decreased expression of REPIN1 mRNA (PMID 32699268)
- [Air Pollutants results in increased abundance of [Acrolein co-treated with methacrylaldehyde co-treated with alpha-pinene co-treated with Ozone]] which results in decreased expression of REPIN1 mRNA (PMID 32699268)
- [Acrolein co-treated with methacrylaldehyde co-treated with alpha-pinene co-treated with Ozone] results in increased expression of RERE mRNA (PMID 32699268)
- [Air Pollutants results in increased abundance of [Acrolein co-treated with methacrylaldehyde co-treated with alpha-pinene co-treated with Ozone]] which results in increased expression of RERE mRNA (PMID 32699268)
- [Acrolein co-treated with methacrylaldehyde co-treated with alpha-pinene co-treated with Ozone] results in increased oxidation of RETSAT mRNA (PMID 32699268)
- [Air Pollutants results in increased abundance of [Acrolein co-treated with methacrylaldehyde co-treated with alpha-pinene co-treated with Ozone]] which results in increased oxidation of RETSAT mRNA (PMID 32699268)
- [Acrolein co-treated with methacrylaldehyde co-treated with alpha-pinene co-treated with Ozone] results in increased expression of REXO2 mRNA (PMID 32699268)
- [Air Pollutants results in increased abundance of [Acrolein co-treated with methacrylaldehyde co-treated with alpha-pinene co-treated with Ozone]] which results in increased expression of REXO2 mRNA (PMID 32699268)
- [Acrolein co-treated with methacrylaldehyde co-treated with alpha-pinene co-treated with Ozone] results in increased oxidation of REXO4 mRNA (PMID 32699268)
- [Air Pollutants results in increased abundance of [Acrolein co-treated with methacrylaldehyde co-treated with alpha-pinene co-treated with Ozone]] which results in increased oxidation of REXO4 mRNA (PMID 32699268)
- [Acrolein co-treated with methacrylaldehyde co-treated with alpha-pinene co-treated with Ozone] results in increased expression of REXO5 mRNA (PMID 32699268)
- [Air Pollutants results in increased abundance of [Acrolein co-treated with methacrylaldehyde co-treated with alpha-pinene co-treated with Ozone]] which results in increased expression of REXO5 mRNA (PMID 32699268)
- [Acrolein co-treated with methacrylaldehyde co-treated with alpha-pinene co-treated with Ozone] results in increased expression of RGS12 mRNA (PMID 32699268)
- [Air Pollutants results in increased abundance of [Acrolein co-treated with methacrylaldehyde co-treated with alpha-pinene co-treated with Ozone]] which results in increased expression of RGS12 mRNA (PMID 32699268)
- [Acrolein co-treated with methacrylaldehyde co-treated with alpha-pinene co-treated with Ozone] results in increased oxidation of RHBDD2 mRNA (PMID 32699268)
- [Air Pollutants results in increased abundance of [Acrolein co-treated with methacrylaldehyde co-treated with alpha-pinene co-treated with Ozone]] which results in increased oxidation of RHBDD2 mRNA (PMID 32699268)
- [Acrolein co-treated with methacrylaldehyde co-treated with alpha-pinene co-treated with Ozone] results in increased oxidation of RHOBTB1 mRNA (PMID 32699268)
- [Air Pollutants results in increased abundance of [Acrolein co-treated with methacrylaldehyde co-treated with alpha-pinene co-treated with Ozone]] which results in increased oxidation of RHOBTB1 mRNA (PMID 32699268)
- [Acrolein co-treated with methacrylaldehyde co-treated with alpha-pinene co-treated with Ozone] results in increased oxidation of RHOC mRNA (PMID 32699268)
- [Air Pollutants results in increased abundance of [Acrolein co-treated with methacrylaldehyde co-treated with alpha-pinene co-treated with Ozone]] which results in increased oxidation of RHOC mRNA (PMID 32699268)
- [Acrolein co-treated with methacrylaldehyde co-treated with alpha-pinene co-treated with Ozone] results in increased expression of RHOT2 mRNA (PMID 32699268)
- [Air Pollutants results in increased abundance of [Acrolein co-treated with methacrylaldehyde co-treated with alpha-pinene co-treated with Ozone]] which results in increased expression of RHOT2 mRNA (PMID 32699268)
- [Acrolein co-treated with methacrylaldehyde co-treated with alpha-pinene co-treated with Ozone] results in increased oxidation of RIC8B mRNA (PMID 32699268)
- [Air Pollutants results in increased abundance of [Acrolein co-treated with methacrylaldehyde co-treated with alpha-pinene co-treated with Ozone]] which results in increased oxidation of RIC8B mRNA (PMID 32699268)
- [Acrolein co-treated with methacrylaldehyde co-treated with alpha-pinene co-treated with Ozone] results in decreased expression of RIF1 mRNA (PMID 32699268)
- [Air Pollutants results in increased abundance of [Acrolein co-treated with methacrylaldehyde co-treated with alpha-pinene co-treated with Ozone]] which results in decreased expression of RIF1 mRNA (PMID 32699268)
- [Acrolein co-treated with methacrylaldehyde co-treated with alpha-pinene co-treated with Ozone] results in increased expression of RIMKLB mRNA (PMID 32699268)
- [Air Pollutants results in increased abundance of [Acrolein co-treated with methacrylaldehyde co-treated with alpha-pinene co-treated with Ozone]] which results in increased expression of RIMKLB mRNA (PMID 32699268)
- [Acrolein co-treated with methacrylaldehyde co-treated with alpha-pinene co-treated with Ozone] results in increased oxidation of RIOK1 mRNA (PMID 32699268)
- [Air Pollutants results in increased abundance of [Acrolein co-treated with methacrylaldehyde co-treated with alpha-pinene co-treated with Ozone]] which results in increased oxidation of RIOK1 mRNA (PMID 32699268)
- [Acrolein co-treated with methacrylaldehyde co-treated with alpha-pinene co-treated with Ozone] results in increased expression of RMP64 mRNA (PMID 32699268)
- [Air Pollutants results in increased abundance of [Acrolein co-treated with methacrylaldehyde co-treated with alpha-pinene co-treated with Ozone]] which results in increased expression of RMP64 mRNA (PMID 32699268)
- [Acrolein co-treated with methacrylaldehyde co-treated with alpha-pinene co-treated with Ozone] affects the expression of RNASEH2B mRNA (PMID 32699268)
- [Air Pollutants results in increased abundance of [Acrolein co-treated with methacrylaldehyde co-treated with alpha-pinene co-treated with Ozone]] which affects the expression of RNASEH2B mRNA (PMID 32699268)
- [Acrolein co-treated with methacrylaldehyde co-treated with alpha-pinene co-treated with Ozone] results in increased expression of RNASEH2C mRNA (PMID 32699268)
- [Air Pollutants results in increased abundance of [Acrolein co-treated with methacrylaldehyde co-treated with alpha-pinene co-treated with Ozone]] which results in increased expression of RNASEH2C mRNA (PMID 32699268)
- [Acrolein co-treated with methacrylaldehyde co-treated with alpha-pinene co-treated with Ozone] results in increased oxidation of RNASEL mRNA (PMID 32699268)
- [Air Pollutants results in increased abundance of [Acrolein co-treated with methacrylaldehyde co-treated with alpha-pinene co-treated with Ozone]] which results in increased oxidation of RNASEL mRNA (PMID 32699268)
- [Acrolein co-treated with methacrylaldehyde co-treated with alpha-pinene co-treated with Ozone] results in increased oxidation of RNF10 mRNA (PMID 32699268)
- [Air Pollutants results in increased abundance of [Acrolein co-treated with methacrylaldehyde co-treated with alpha-pinene co-treated with Ozone]] which results in increased oxidation of RNF10 mRNA (PMID 32699268)
- [Acrolein co-treated with methacrylaldehyde co-treated with alpha-pinene co-treated with Ozone] results in decreased expression of RNF103 mRNA (PMID 32699268)
- [Air Pollutants results in increased abundance of [Acrolein co-treated with methacrylaldehyde co-treated with alpha-pinene co-treated with Ozone]] which results in decreased expression of RNF103 mRNA (PMID 32699268)
- [Acrolein co-treated with methacrylaldehyde co-treated with alpha-pinene co-treated with Ozone] results in increased oxidation of RNF123 mRNA (PMID 32699268)
- [Air Pollutants results in increased abundance of [Acrolein co-treated with methacrylaldehyde co-treated with alpha-pinene co-treated with Ozone]] which results in increased oxidation of RNF123 mRNA (PMID 32699268)
- [Acrolein co-treated with methacrylaldehyde co-treated with alpha-pinene co-treated with Ozone] results in increased expression of RNF13 mRNA (PMID 32699268)
- [Air Pollutants results in increased abundance of [Acrolein co-treated with methacrylaldehyde co-treated with alpha-pinene co-treated with Ozone]] which results in increased expression of RNF13 mRNA (PMID 32699268)
- [Acrolein co-treated with methacrylaldehyde co-treated with alpha-pinene co-treated with Ozone] results in increased oxidation of RNF31 mRNA (PMID 32699268)
- [Air Pollutants results in increased abundance of [Acrolein co-treated with methacrylaldehyde co-treated with alpha-pinene co-treated with Ozone]] which results in increased oxidation of RNF31 mRNA (PMID 32699268)
- [Acrolein co-treated with methacrylaldehyde co-treated with alpha-pinene co-treated with Ozone] results in increased expression of RNF4 mRNA (PMID 32699268)
- [Air Pollutants results in increased abundance of [Acrolein co-treated with methacrylaldehyde co-treated with alpha-pinene co-treated with Ozone]] which results in increased expression of RNF4 mRNA (PMID 32699268)
- [Acrolein co-treated with methacrylaldehyde co-treated with alpha-pinene co-treated with Ozone] results in decreased expression of RNMT mRNA (PMID 32699268)
- [Air Pollutants results in increased abundance of [Acrolein co-treated with methacrylaldehyde co-treated with alpha-pinene co-treated with Ozone]] which results in decreased expression of RNMT mRNA (PMID 32699268)
- [Acrolein co-treated with methacrylaldehyde co-treated with alpha-pinene co-treated with Ozone] results in increased oxidation of RNPEP mRNA (PMID 32699268)
- [Air Pollutants results in increased abundance of [Acrolein co-treated with methacrylaldehyde co-treated with alpha-pinene co-treated with Ozone]] which results in increased oxidation of RNPEP mRNA (PMID 32699268)
- [Acrolein co-treated with methacrylaldehyde co-treated with alpha-pinene co-treated with Ozone] results in decreased expression of RO60 mRNA (PMID 32699268)
- [Air Pollutants results in increased abundance of [Acrolein co-treated with methacrylaldehyde co-treated with alpha-pinene co-treated with Ozone]] which results in decreased expression of RO60 mRNA (PMID 32699268)
- [Acrolein co-treated with methacrylaldehyde co-treated with alpha-pinene co-treated with Ozone] affects the expression of RPAP1 mRNA (PMID 32699268)
- [Air Pollutants results in increased abundance of [Acrolein co-treated with methacrylaldehyde co-treated with alpha-pinene co-treated with Ozone]] which affects the expression of RPAP1 mRNA (PMID 32699268)
- [Acrolein co-treated with methacrylaldehyde co-treated with alpha-pinene co-treated with Ozone] results in increased expression of RPGRIP1L mRNA (PMID 32699268)
- [Air Pollutants results in increased abundance of [Acrolein co-treated with methacrylaldehyde co-treated with alpha-pinene co-treated with Ozone]] which results in increased expression of RPGRIP1L mRNA (PMID 32699268)
- [Acrolein co-treated with methacrylaldehyde co-treated with alpha-pinene co-treated with Ozone] results in increased expression of and results in increased oxidation of RPL10 mRNA (PMID 32699268)
- [Air Pollutants results in increased abundance of [Acrolein co-treated with methacrylaldehyde co-treated with alpha-pinene co-treated with Ozone]] which results in increased expression of and results in increased oxidation of RPL10 mRNA (PMID 32699268)
- [Acrolein co-treated with methacrylaldehyde co-treated with alpha-pinene co-treated with Ozone] results in increased expression of RPL10A mRNA (PMID 32699268)
- [Air Pollutants results in increased abundance of [Acrolein co-treated with methacrylaldehyde co-treated with alpha-pinene co-treated with Ozone]] which results in increased expression of RPL10A mRNA (PMID 32699268)
- [Acrolein co-treated with methacrylaldehyde co-treated with alpha-pinene co-treated with Ozone] results in increased expression of RPL11 mRNA (PMID 32699268)
- [Air Pollutants results in increased abundance of [Acrolein co-treated with methacrylaldehyde co-treated with alpha-pinene co-treated with Ozone]] which results in increased expression of RPL11 mRNA (PMID 32699268)
- [Acrolein co-treated with methacrylaldehyde co-treated with alpha-pinene co-treated with Ozone] results in increased oxidation of RPL13 mRNA (PMID 32699268)
- [Air Pollutants results in increased abundance of [Acrolein co-treated with methacrylaldehyde co-treated with alpha-pinene co-treated with Ozone]] which results in increased oxidation of RPL13 mRNA (PMID 32699268)
- [Acrolein co-treated with methacrylaldehyde co-treated with alpha-pinene co-treated with Ozone] results in increased oxidation of RPL15 mRNA (PMID 32699268)
- [Air Pollutants results in increased abundance of [Acrolein co-treated with methacrylaldehyde co-treated with alpha-pinene co-treated with Ozone]] which results in increased oxidation of RPL15 mRNA (PMID 32699268)
- [Acrolein co-treated with methacrylaldehyde co-treated with alpha-pinene co-treated with Ozone] results in increased oxidation of RPL17 mRNA (PMID 32699268)
- [Air Pollutants results in increased abundance of [Acrolein co-treated with methacrylaldehyde co-treated with alpha-pinene co-treated with Ozone]] which results in increased oxidation of RPL17 mRNA (PMID 32699268)
- [Acrolein co-treated with methacrylaldehyde co-treated with alpha-pinene co-treated with Ozone] results in increased expression of RPL17-C18ORF32 mRNA (PMID 32699268)
- [Air Pollutants results in increased abundance of [Acrolein co-treated with methacrylaldehyde co-treated with alpha-pinene co-treated with Ozone]] which results in increased expression of RPL17-C18ORF32 mRNA (PMID 32699268)
- [Acrolein co-treated with methacrylaldehyde co-treated with alpha-pinene co-treated with Ozone] results in increased oxidation of RPL18 mRNA (PMID 32699268)
- [Air Pollutants results in increased abundance of [Acrolein co-treated with methacrylaldehyde co-treated with alpha-pinene co-treated with Ozone]] which results in increased oxidation of RPL18 mRNA (PMID 32699268)
- [Acrolein co-treated with methacrylaldehyde co-treated with alpha-pinene co-treated with Ozone] results in increased expression of RPL27A mRNA (PMID 32699268)
- [Air Pollutants results in increased abundance of [Acrolein co-treated with methacrylaldehyde co-treated with alpha-pinene co-treated with Ozone]] which results in increased expression of RPL27A mRNA (PMID 32699268)
- [Acrolein co-treated with methacrylaldehyde co-treated with alpha-pinene co-treated with Ozone] results in increased oxidation of RPL29 mRNA (PMID 32699268)
- [Air Pollutants results in increased abundance of [Acrolein co-treated with methacrylaldehyde co-treated with alpha-pinene co-treated with Ozone]] which results in increased oxidation of RPL29 mRNA (PMID 32699268)
- [Acrolein co-treated with methacrylaldehyde co-treated with alpha-pinene co-treated with Ozone] results in increased expression of RPL36A mRNA (PMID 32699268)
- [Air Pollutants results in increased abundance of [Acrolein co-treated with methacrylaldehyde co-treated with alpha-pinene co-treated with Ozone]] which results in increased expression of RPL36A mRNA (PMID 32699268)
- [Acrolein co-treated with methacrylaldehyde co-treated with alpha-pinene co-treated with Ozone] results in increased oxidation of RPL6 mRNA (PMID 32699268)
- [Air Pollutants results in increased abundance of [Acrolein co-treated with methacrylaldehyde co-treated with alpha-pinene co-treated with Ozone]] which results in increased oxidation of RPL6 mRNA (PMID 32699268)
- [Acrolein co-treated with methacrylaldehyde co-treated with alpha-pinene co-treated with Ozone] results in increased expression of RPL9 mRNA (PMID 32699268)
- [Air Pollutants results in increased abundance of [Acrolein co-treated with methacrylaldehyde co-treated with alpha-pinene co-treated with Ozone]] which results in increased expression of RPL9 mRNA (PMID 32699268)
- [Acrolein co-treated with methacrylaldehyde co-treated with alpha-pinene co-treated with Ozone] results in decreased expression of RPS15A mRNA (PMID 32699268)
- [Air Pollutants results in increased abundance of [Acrolein co-treated with methacrylaldehyde co-treated with alpha-pinene co-treated with Ozone]] which results in decreased expression of RPS15A mRNA (PMID 32699268)
- [Acrolein co-treated with methacrylaldehyde co-treated with alpha-pinene co-treated with Ozone] results in decreased expression of RPS17 mRNA (PMID 32699268)
- [Air Pollutants results in increased abundance of [Acrolein co-treated with methacrylaldehyde co-treated with alpha-pinene co-treated with Ozone]] which results in decreased expression of RPS17 mRNA (PMID 32699268)
- [Acrolein co-treated with methacrylaldehyde co-treated with alpha-pinene co-treated with Ozone] results in increased expression of RPS2 mRNA (PMID 32699268)
- [Air Pollutants results in increased abundance of [Acrolein co-treated with methacrylaldehyde co-treated with alpha-pinene co-treated with Ozone]] which results in increased expression of RPS2 mRNA (PMID 32699268)
- [Acrolein co-treated with methacrylaldehyde co-treated with alpha-pinene co-treated with Ozone] results in increased expression of RPS27L mRNA (PMID 32699268)
- [Air Pollutants results in increased abundance of [Acrolein co-treated with methacrylaldehyde co-treated with alpha-pinene co-treated with Ozone]] which results in increased expression of RPS27L mRNA (PMID 32699268)
- [Acrolein co-treated with methacrylaldehyde co-treated with alpha-pinene co-treated with Ozone] affects the expression of RPS3 mRNA (PMID 32699268)
- [Air Pollutants results in increased abundance of [Acrolein co-treated with methacrylaldehyde co-treated with alpha-pinene co-treated with Ozone]] which affects the expression of RPS3 mRNA (PMID 32699268)
- [Acrolein co-treated with methacrylaldehyde co-treated with alpha-pinene co-treated with Ozone] results in increased oxidation of RPS6KA1 mRNA (PMID 32699268)
- [Air Pollutants results in increased abundance of [Acrolein co-treated with methacrylaldehyde co-treated with alpha-pinene co-treated with Ozone]] which results in increased oxidation of RPS6KA1 mRNA (PMID 32699268)
- [Acrolein co-treated with methacrylaldehyde co-treated with alpha-pinene co-treated with Ozone] results in increased oxidation of RPS6KA2 mRNA (PMID 32699268)
- [Air Pollutants results in increased abundance of [Acrolein co-treated with methacrylaldehyde co-treated with alpha-pinene co-treated with Ozone]] which results in increased oxidation of RPS6KA2 mRNA (PMID 32699268)
- [Acrolein co-treated with methacrylaldehyde co-treated with alpha-pinene co-treated with Ozone] results in decreased expression of RPS7 mRNA (PMID 32699268)
- [Air Pollutants results in increased abundance of [Acrolein co-treated with methacrylaldehyde co-treated with alpha-pinene co-treated with Ozone]] which results in decreased expression of RPS7 mRNA (PMID 32699268)
- [Acrolein co-treated with methacrylaldehyde co-treated with alpha-pinene co-treated with Ozone] results in decreased expression of RPTOR mRNA (PMID 32699268)
- [Air Pollutants results in increased abundance of [Acrolein co-treated with methacrylaldehyde co-treated with alpha-pinene co-treated with Ozone]] which results in decreased expression of RPTOR mRNA (PMID 32699268)
- [Acrolein co-treated with methacrylaldehyde co-treated with alpha-pinene co-treated with Ozone] results in increased expression of RPUSD4 mRNA (PMID 32699268)
- [Air Pollutants results in increased abundance of [Acrolein co-treated with methacrylaldehyde co-treated with alpha-pinene co-treated with Ozone]] which results in increased expression of RPUSD4 mRNA (PMID 32699268)
- [Acrolein co-treated with methacrylaldehyde co-treated with alpha-pinene co-treated with Ozone] results in decreased expression of RRAGD mRNA (PMID 32699268)
- [Air Pollutants results in increased abundance of [Acrolein co-treated with methacrylaldehyde co-treated with alpha-pinene co-treated with Ozone]] which results in decreased expression of RRAGD mRNA (PMID 32699268)
- [Acrolein co-treated with methacrylaldehyde co-treated with alpha-pinene co-treated with Ozone] results in decreased expression of and results in increased oxidation of RRBP1 mRNA (PMID 32699268)
- [Air Pollutants results in increased abundance of [Acrolein co-treated with methacrylaldehyde co-treated with alpha-pinene co-treated with Ozone]] which results in decreased expression of and results in increased oxidation of RRBP1 mRNA (PMID 32699268)
- [Acrolein co-treated with methacrylaldehyde co-treated with alpha-pinene co-treated with Ozone] results in increased oxidation of RSL1D1 mRNA (PMID 32699268)
- [Air Pollutants results in increased abundance of [Acrolein co-treated with methacrylaldehyde co-treated with alpha-pinene co-treated with Ozone]] which results in increased oxidation of RSL1D1 mRNA (PMID 32699268)
- [Acrolein co-treated with methacrylaldehyde co-treated with alpha-pinene co-treated with Ozone] results in increased expression of RSRC1 mRNA (PMID 32699268)
- [Air Pollutants results in increased abundance of [Acrolein co-treated with methacrylaldehyde co-treated with alpha-pinene co-treated with Ozone]] which results in increased expression of RSRC1 mRNA (PMID 32699268)
- [Acrolein co-treated with methacrylaldehyde co-treated with alpha-pinene co-treated with Ozone] results in decreased expression of RSRC2 mRNA (PMID 32699268)
- [Air Pollutants results in increased abundance of [Acrolein co-treated with methacrylaldehyde co-treated with alpha-pinene co-treated with Ozone]] which results in decreased expression of RSRC2 mRNA (PMID 32699268)
- [Acrolein co-treated with methacrylaldehyde co-treated with alpha-pinene co-treated with Ozone] results in decreased expression of RSRP1 mRNA (PMID 32699268)
- [Air Pollutants results in increased abundance of [Acrolein co-treated with methacrylaldehyde co-treated with alpha-pinene co-treated with Ozone]] which results in decreased expression of RSRP1 mRNA (PMID 32699268)
- [Acrolein co-treated with methacrylaldehyde co-treated with alpha-pinene co-treated with Ozone] results in increased oxidation of RTEL1 mRNA (PMID 32699268)
- [Air Pollutants results in increased abundance of [Acrolein co-treated with methacrylaldehyde co-treated with alpha-pinene co-treated with Ozone]] which results in increased oxidation of RTEL1 mRNA (PMID 32699268)
- [Acrolein co-treated with methacrylaldehyde co-treated with alpha-pinene co-treated with Ozone] results in increased expression of RTTN mRNA (PMID 32699268)
- [Air Pollutants results in increased abundance of [Acrolein co-treated with methacrylaldehyde co-treated with alpha-pinene co-treated with Ozone]] which results in increased expression of RTTN mRNA (PMID 32699268)
- [Acrolein co-treated with methacrylaldehyde co-treated with alpha-pinene co-treated with Ozone] results in increased oxidation of RUFY1 mRNA (PMID 32699268)
- [Air Pollutants results in increased abundance of [Acrolein co-treated with methacrylaldehyde co-treated with alpha-pinene co-treated with Ozone]] which results in increased oxidation of RUFY1 mRNA (PMID 32699268)
- [Acrolein co-treated with methacrylaldehyde co-treated with alpha-pinene co-treated with Ozone] results in increased oxidation of RUFY2 mRNA (PMID 32699268)
- [Air Pollutants results in increased abundance of [Acrolein co-treated with methacrylaldehyde co-treated with alpha-pinene co-treated with Ozone]] which results in increased oxidation of RUFY2 mRNA (PMID 32699268)
- [Acrolein co-treated with methacrylaldehyde co-treated with alpha-pinene co-treated with Ozone] results in increased oxidation of RUSC1 mRNA (PMID 32699268)
- [Air Pollutants results in increased abundance of [Acrolein co-treated with methacrylaldehyde co-treated with alpha-pinene co-treated with Ozone]] which results in increased oxidation of RUSC1 mRNA (PMID 32699268)
- [Acrolein co-treated with methacrylaldehyde co-treated with alpha-pinene co-treated with Ozone] results in increased oxidation of RUVBL2 mRNA (PMID 32699268)
- [Air Pollutants results in increased abundance of [Acrolein co-treated with methacrylaldehyde co-treated with alpha-pinene co-treated with Ozone]] which results in increased oxidation of RUVBL2 mRNA (PMID 32699268)
- [Acrolein co-treated with methacrylaldehyde co-treated with alpha-pinene co-treated with Ozone] results in decreased expression of RWDD1 mRNA (PMID 32699268)
- [Air Pollutants results in increased abundance of [Acrolein co-treated with methacrylaldehyde co-treated with alpha-pinene co-treated with Ozone]] which results in decreased expression of RWDD1 mRNA (PMID 32699268)
- [Acrolein co-treated with methacrylaldehyde co-treated with alpha-pinene co-treated with Ozone] affects the expression of SACS mRNA (PMID 32699268)
- [Air Pollutants results in increased abundance of [Acrolein co-treated with methacrylaldehyde co-treated with alpha-pinene co-treated with Ozone]] which affects the expression of SACS mRNA (PMID 32699268)
- [Acrolein co-treated with methacrylaldehyde co-treated with alpha-pinene co-treated with Ozone] affects the expression of SAMHD1 mRNA (PMID 32699268)
- [Air Pollutants results in increased abundance of [Acrolein co-treated with methacrylaldehyde co-treated with alpha-pinene co-treated with Ozone]] which affects the expression of SAMHD1 mRNA (PMID 32699268)
- [Acrolein co-treated with methacrylaldehyde co-treated with alpha-pinene co-treated with Ozone] results in increased oxidation of SAP30BP mRNA (PMID 32699268)
- [Air Pollutants results in increased abundance of [Acrolein co-treated with methacrylaldehyde co-treated with alpha-pinene co-treated with Ozone]] which results in increased oxidation of SAP30BP mRNA (PMID 32699268)
- [Acrolein co-treated with methacrylaldehyde co-treated with alpha-pinene co-treated with Ozone] results in increased oxidation of SAR1B mRNA (PMID 32699268)
- [Air Pollutants results in increased abundance of [Acrolein co-treated with methacrylaldehyde co-treated with alpha-pinene co-treated with Ozone]] which results in increased oxidation of SAR1B mRNA (PMID 32699268)
- [Acrolein co-treated with methacrylaldehyde co-treated with alpha-pinene co-treated with Ozone] results in decreased expression of SARM1 mRNA (PMID 32699268)
- [Air Pollutants results in increased abundance of [Acrolein co-treated with methacrylaldehyde co-treated with alpha-pinene co-treated with Ozone]] which results in decreased expression of SARM1 mRNA (PMID 32699268)
- [Acrolein co-treated with methacrylaldehyde co-treated with alpha-pinene co-treated with Ozone] results in increased oxidation of SCAMP2 mRNA (PMID 32699268)
- [Air Pollutants results in increased abundance of [Acrolein co-treated with methacrylaldehyde co-treated with alpha-pinene co-treated with Ozone]] which results in increased oxidation of SCAMP2 mRNA (PMID 32699268)
- [Acrolein co-treated with methacrylaldehyde co-treated with alpha-pinene co-treated with Ozone] results in increased expression of SCAMP3 mRNA (PMID 32699268)
- [Air Pollutants results in increased abundance of [Acrolein co-treated with methacrylaldehyde co-treated with alpha-pinene co-treated with Ozone]] which results in increased expression of SCAMP3 mRNA (PMID 32699268)
- [Acrolein co-treated with methacrylaldehyde co-treated with alpha-pinene co-treated with Ozone] results in increased oxidation of SCARB2 mRNA (PMID 32699268)
- [Air Pollutants results in increased abundance of [Acrolein co-treated with methacrylaldehyde co-treated with alpha-pinene co-treated with Ozone]] which results in increased oxidation of SCARB2 mRNA (PMID 32699268)
- [Acrolein co-treated with methacrylaldehyde co-treated with alpha-pinene co-treated with Ozone] results in increased oxidation of SCRIB mRNA (PMID 32699268)
- [Air Pollutants results in increased abundance of [Acrolein co-treated with methacrylaldehyde co-treated with alpha-pinene co-treated with Ozone]] which results in increased oxidation of SCRIB mRNA (PMID 32699268)
